Organism: Saccharomyces cerevisiae S288C
EC: 6.1.1.3
Location: Mitochondrion matrix
General function: Involved in nucleotide binding
Specific function: ATP + L-threonine + tRNA(Thr) = AMP + diphosphate + L-threonyl-tRNA(Thr)

Reactions:
Adenosine triphosphate + L-Threonine + tRNA(Thr) => Adenosine monophosphate + Pyrophosphate + Thr-tRNA(Thr)

Metabolites:
Adenosine monophosphate; Adenosine triphosphate; L-Threonine; Pyrophosphate

Gene Ontology:
Component: cell part; intracellular part; cytoplasm
Function: nucleoside binding; purine nucleoside binding; adenyl nucleotide binding; threonine-tRNA ligase activity; adenyl ribonucleotide binding; ATP binding; ligase activity, forming carbon-oxygen bonds; ligase activity, forming aminoacyl-tRNA and related compounds; aminoacyl-tRNA ligase activity; catalytic activity; nucleotide binding; ligase activity; binding
Process: cellular macromolecule biosynthetic process; translation; threonyl-tRNA aminoacylation; metabolic process; cellular macromolecule metabolic process; macromolecule metabolic process; RNA metabolic process; ncRNA metabolic process; biosynthetic process; tRNA metabolic process; tRNA aminoacylation; tRNA aminoacylation for protein translation; macromolecule biosynthetic process

References:
PMID 2999113, PMID 8196765, PMID 7791785, PMID 14562106

Protein: Threonyl-tRNA synthetase, mitochondrial (MST1, YKL194C, UniProt P07236); also called Threonine--tRNA ligase, ThrRS